Pathway: adenosylcobalamin biosynthesis
Organism: Prosthecochloris aestuarii (strain DSM 271 / SK 413)

Class: Cofactor biosynthesis

Member: Cobyric acid synthase, gene cobQ (Paes_1269), UniProt B4S8A8
  Function: Catalyzes amidations at positions B, D, E, and G on adenosylcobyrinic A,C-diamide. NH(2) groups are provided by glutamine, and one molecule of ATP is hydrogenolyzed for each amidation.
  Evidence for the pathway: by sequence model

Sub-pathway: cob(II)yrinate a,c-diamide from sirohydrochlorin (anaerobic route)
Step 6 of 10: Cobalt-precorrin-5B C(1)-methyltransferase, gene cbiD (Paes_1286), UniProt B4S8C4, EC 2.1.1.195
  Co-precorrin-5B + S-adenosyl-L-methionine = Co-precorrin-6A + S-adenosyl-L-homocysteine [RHEA:26285]
  Evidence for the pathway: by sequence model

Sub-pathway: adenosylcobalamin from cob(II)yrinate a,c-diamide
Step 7 of 7: Adenosylcobinamide-GDP ribazoletransferase, gene cobS (Paes_1252), UniProt B4S891, EC 2.7.8.26
  alpha-ribazole + adenosylcob(III)inamide-GDP = adenosylcob(III)alamin + GMP + H(+) [RHEA:16049]
  alpha-ribazole 5'-phosphate + adenosylcob(III)inamide-GDP = adenosylcob(III)alamin 5'-phosphate + GMP + H(+) [RHEA:23560]
  Cofactors: Mg(2+)
  Location: Cell inner membrane; Multi-pass membrane protein
  Evidence for the pathway: by sequence model
